EC 3.4.22.47: gingipain K (BRENDA) (part 1 of 2)

Potempa, J.; Pike, R.; Travis, J. The multiple forms of trypsin-like activity present in various strains of Porphyromonas gingivalis are due to the presence of either Arg-gingipain or Lys-gingipain (1995), Infect. Immun., 63, 1176-1182.
Organisms: Porphyromonas gingivalis, Porphyromonas gingivalis H66
Protein: strains ATCC33277, W50, W83 and OMGS 100 [Porphyromonas gingivalis]
Subunits: x * 105000, gingipain K-hemagglutinin complex, enzyme exists in multiple forms, SDS-PAGE [Porphyromonas gingivalis]; x * 60000, catalytic domain of gingipain K, immunoblot [Porphyromonas gingivalis]
Molecular weight: 60000 Da (x * 60000, catalytic domain of gingipain K, immunoblot) [Porphyromonas gingivalis]; 105000 Da (x * 105000, gingipain K-hemagglutinin complex, enzyme exists in multiple forms, SDS-PAGE) [Porphyromonas gingivalis]
Names used: KGP [Porphyromonas gingivalis]

Bedi, G.S. Purification and characterization of lysine- and arginine-specific gingivain proteases from Porphyromonas gingivalis (1994), Prep. Biochem., 24, 251-261.
Organisms: Porphyromonas gingivalis
Substrates and products: D-Val-Leu-Lys-p-nitroanilide + H2O -> D-Val-Leu-Lys + p-nitroaniline; N-p-tosyl-Gly-Pro-Lys-p-nitroanilide + H2O -> N-p-tosyl-Gly-Pro-Lys + p-nitroaniline
Activators (+): cysteine
Specific activity: 0.26 µmol/min/mg (substrate N-p-tosyl-Gly-Pro-Lys-p-nitroanilide)
Subunits: x * 80000, gelatin-containing SDS-PAGE
Molecular weight: 80000 Da (x * 80000, gelatin-containing SDS-PAGE)
Purification: ammonium sulfate, Mono Q, chromatofocusing on MonoP

Pike, R.; McGraw, W.; Potempa, J.; Travis, J. Lysine- and arginine-specific proteinases from Porphyromonas gingivalis. Isolation, characterization, and evidence for the existence of complexes with hemagglutinins (1994), J. Biol. Chem., 269, 406-411.
Organisms: Porphyromonas gingivalis, Porphyromonas gingivalis H66
Substrates and products: acid-soluble human placental type I collagen + H2O -> fragments of acid-soluble human placental type I collagen [Porphyromonas gingivalis]; adrenocorticotropic hormone fragment 11-24 + H2O -> fragments of adrenocorticotropic hormone fragment 11-24 [Porphyromonas gingivalis]; benzyloxycarbonyl-L-Lys-p-nitroanilide + H2O -> benzyloxycarbonyl-L-Lys + p-nitroaniline + H2O [Porphyromonas gingivalis, Porphyromonas gingivalis H66]; beta-endorphin + H2O -> fragments of beta-endorphin [Porphyromonas gingivalis]; bovine hemoglobin + H2O -> fragments of bovine hemoglobin [Porphyromonas gingivalis]; bovine serum albumin + H2O -> fragments of bovine serum albumin [Porphyromonas gingivalis]; casein + H2O -> fragments of casein [Porphyromonas gingivalis]; D-Val-Leu-Lys-p-nitroanilide + H2O -> D-Val-Leu-Lys + p-nitroaniline [Porphyromonas gingivalis, Porphyromonas gingivalis H66]; D-Val-Phe-Lys-p-nitroanilide + H2O -> D-Val-Phe-Lys + p-nitroaniline [Porphyromonas gingivalis, Porphyromonas gingivalis H66]; human IgA + H2O -> cleaved human IgA [Porphyromonas gingivalis]; human IgG + H2O -> fragments of human IgG [Porphyromonas gingivalis]; melittin + H2O -> fragments of melittin [Porphyromonas gingivalis]; Met-Lys-bradykinin + H2O -> fragments of Met-Lys-bradykinin [Porphyromonas gingivalis]; N-p-tosyl-Gly-Pro-Lys-p-nitroanilide + H2O -> N-p-tosyl-Gly-Pro-Lys + p-nitroaniline (gingipain K cleaves specifically on the C-terminal side of peptide substrates) [Porphyromonas gingivalis, Porphyromonas gingivalis H66]; neurotensin + H2O -> pGlu-Leu-Tyr-Glu-Asn-Lys + Pro-Arg-Arg-Pro-Tyr-Ile-Leu [Porphyromonas gingivalis, Porphyromonas gingivalis H66]
Activators (+): 2-mercaptoethanol [Porphyromonas gingivalis]; cysteine (most effective reducing agent for activation, maximal activation at 50 mM) [Porphyromonas gingivalis]; dithiothreitol [Porphyromonas gingivalis]; glutathione [Porphyromonas gingivalis]
Inhibitors (-): Gly-Gly (200 mM, 50% inhibition) [Porphyromonas gingivalis]; iodoacetamide (10 mM, complete inhibition) [Porphyromonas gingivalis]; N-alpha-p-tosyl-L-lysine chloromethyl ketone (0.1 mM, complete inhibition) [Porphyromonas gingivalis]; N-ethylmaleimide (10 mM, complete inhibition) [Porphyromonas gingivalis]; Phe-Pro-Arg-chloromethyl ketone (0.1 mM, 95% inhibition) [Porphyromonas gingivalis]
KM: 0.05 mM for N-p-tosyl-Gly-Pro-Lys-p-nitroanilide (pH 8.5, 37°C) [Porphyromonas gingivalis]; 0.126 mM for D-Val-Phe-Lys-p-nitroanilide (pH 8.5, 37°C) [Porphyromonas gingivalis]; 0.18 mM for benzyloxycarbonyl-L-Lys-p-nitroanilide (pH 8.5, 37°C) [Porphyromonas gingivalis]; 0.2 mM for D-Val-Leu-Lys-p-nitroanilide (pH 8.5, 37°C) [Porphyromonas gingivalis]
Subunits: x * 60000, SDS-PAGE [Porphyromonas gingivalis]
Molecular weight: 60000 Da (x * 60000, SDS-PAGE) [Porphyromonas gingivalis]; 105000 Da (gel filtration without boiling) [Porphyromonas gingivalis]
pH optimum: 8 (hydrolysis of small synthetic peptides) [Porphyromonas gingivalis]; 8.5 (with protein substrates like azocasein) [Porphyromonas gingivalis]
pH stability: 5-9 (stable for several hours in the absence of cysteine, rapid loss of activity below pH 8.0 in the presence of cysteine) [Porphyromonas gingivalis]
Thermal stability: 25 °C (no loss of activity) [Porphyromonas gingivalis]; 37 °C (no loss of activity) [Porphyromonas gingivalis]; 60 °C (rapid inactivation) [Porphyromonas gingivalis]
Purification: acetone precipitate, Sephadex G-150, arginine-Sepharose [Porphyromonas gingivalis]

Potempa, J.; Travis, J. Porphyromonas gingivalis proteinases in periodontitis, a review (1996), Acta Biochim. Pol., 43, 455-465.
Organisms: Porphyromonas gingivalis
Natural substrates and products: bradykinin + H2O -> fragments of bradykinin (together with gingipain R, gingipain K induces vascular permeability enhancement in human plasma by cleaving bradykinin from high molecular weight kininogen); Fibrinogen + H2O -> Fragments of fibrinogen (most prominent target among plasma proteins)
Substrates and products: Fibrinogen + H2O -> Fragments of fibrinogen (prominent target among plasma proteins)
Subunits: the predominant form of gingipain K is a complex of the 60000 Da catalytic domain with hemagglutinins, enzyme is build of a prepropeptide, a catalytic domain and a hemagglutinin domain
Names used: porphypain

Abe, N.; Kadowaki, T.; Okamoto, K.; Nakayama, K.; Ohishi, M.; Yamamoto, K. Biochemical and functional properties of lysine-specific cysteine proteinase (Lys-gingipain) as a virulence factor of Porphyromonas gingivalis in periodontal disease (1998), J. Biochem., 123, 305-312.
Organisms: Porphyromonas gingivalis
Protein: gingipain R deficient strain KDP112
Substrates and products: t-butyl-oxycarbonyl-L-Glu-L-Lys-L-Lys-4-methyl-7-coumarylamide + H2O -> t-butyl-oxycarbonyl-L-Glu-L-Lys-L-Lys + 7-amino-4-methylcoumarin (41% of activity with t-butyl-oxycarbonyl-L-Val-L-Leu-L-Lys-4-methyl-7-coumarylamide); t-butyl-oxycarbonyl-L-Val-L-Leu-L-Lys-4-methyl-7-coumarylamide + H2O -> t-butyl-oxycarbonyl-L-Val-L-Leu-L-Lys + 7-amino-4-methylcoumarin (gingipain K has a stron preference for substrates containing Lys in the p1 site)
Inhibitors (-): CuSO4 (1 mM, 79% inhibition); FeCl3 (1 mM, 42% inhibition); iodoacetamide (1 mM, 92% inhibition); iodoacetic acid (1 mM, 76% inhibition); leupeptin (0.43 mM, 83% inhibition); MnSO4 (1 mM, 50% inhibition); tosyl-L-lysine chloromethyl ketone (1 mM, 96% inhibition); tosyl-L-phenylalanine chloromethyl ketone (1 mM, 99% inhibition); ZnCl2 (1 mM, 50% inhibition)
Specific activity: 0.356 µmol/min/mg (release of 7-amino-4-methylcoumarin)
Source tissue: culture supernatant
Subunits: monomer (1 * 51000, SDS-PAGE)
Molecular weight: 51000 Da (1 * 51000, SDS-PAGE); 52000 Da (gel filtration)
pH optimum: 7.5 (hydrolysis of t-butyloxycarbonyl-L-Val-L-Leu-L-Lys-4-methyl-7-coumarylamide)
pH range: 6.5-9.5 (hydrolysis of t-butyl-oxycarbonyl-L-Val-L-Leu-L-Lys-4-methyl-7-coumarylamide)
pH stability: 3.5 (40% loss of activity after 5 min); 5.5-10.5 (0°C, no loss of activity)
Thermal stability: 45 °C (no loss of activity after 2 h); 60 °C (60% loss of activity after 10 min)
Purification: ammonium sulfate, immunoaffinity column, Mono S

Fujimura, S.; Hirai, K.; Shibata, Y.; Nakayama, K.; Nakamura, T. Comparative properties of envelope-associated arginine-gingipains and lysine-gingipain of Porphyromonas gingivalis (1998), FEMS Microbiol. Lett., 163, 173-179.
Organisms: Porphyromonas gingivalis
Substrates and products: benzyloxycarbonyl-L-Lys-p-nitroanilide + H2O -> benzyloxycarbonyl-L-Lys + p-nitroaniline + H2O (7% of activity with N-p-tosyl-Gly-Pro-Lys-p-nitroanilide); D-Val-Phe-Lys-p-nitroanilide + H2O -> D-Val-Phe-Lys + p-nitroaniline (70% of activity with N-p-tosyl-Gly-Pro-Lys-p-nitroanilide); N-p-tosyl-Gly-Pro-Lys-p-nitroanilide + H2O -> N-p-tosyl-Gly-Pro-Lys + p-nitroaniline
Activators (+): 2-mercaptoethanol (30 mM, 197% increase in activity); cysteine (3 mM, 166% increase in activity); dithiothreitol (30 mM, 315% increase in activity); EDTA (2 mM, 79% increase in activity); EGTA (2 mM, 79% increase in activity)
Inhibitors (-): N-ethylmaleimide (2 mM, 65% inhibition); p-hydroxymercuribenzoate (0.2 mM, 68% inhibition); tosyl-L-lysine chloromethyl ketone (0.05 mM, 81% inhibition)
Localisation: cell envelope
Source tissue: culture supernatant
Subunits: x * 48000, SDS-PAGE
Molecular weight: 48000 Da (x * 48000, SDS-PAGE)
pH optimum: 7.5
Thermal stability: 45 °C (68% loss of activity after 10 min, 97% loss of activity after 30 min)

Banbula, A.; Bugno, M.; Kuster, A.; Heinrich, P.C.; Travis, J.; Potempa, J. Rapid and efficient inactivation of IL-6 gingipains, lysine- and arginine-specific proteinases from Porphyromonas Gingivalis (1999), Biochem. Biophys. Res. Commun., 261, 598-602.
Organisms: Porphyromonas gingivalis
Substrates and products: IL-6 + H2O -> fragments of IL-6

Sroka, A.; Sztukowska, M.; Potempa, J.; Travis, J.; Genco, C.A. Degradation of host heme proteins by lysine- and arginine-specific cysteine proteinases (gingipains) of Porphyromonas gingivalis (2001), J. Bacteriol., 183, 5609-5616.
Organisms: Porphyromonas gingivalis
Substrates and products: haptoglobin + H2O -> fragments of haptoglobin (human serum haptoglobin); hemoglobin + H2O -> fragments of hemoglobin (human serum hemoglobin); hemopexin + H2O -> fragments of hemopexin (human serum hemopexin); transferrin + H2O -> fragments of transferrin (human serum transferrin)
KM: 0.0029 mM for hemoglobin (pH 7.6, 37°C, human serum hemoglobin)
kcat: 9.4 s-1 for hemoglobin (pH 7.6, 37°C, human serum hemoglobin)

Curtis, M.A.; Opoku, J.A.; Rangarajan, M.; Gallagher, A.; Sterne, J.A.C.; reid, C.R.; Evans, H.E.A.; Samuelsson, B. Attenuation of the virulence of Porphyromonas gingivalis by using a specific synthetic Kgp protease inhibitor (2002), Infect. Immun., 70, 6968-6975.
Organisms: Porphyromonas gingivalis
Inhibitors (-): 1-(3-phenylpropionyl)piperidine-3-(R,S)-carboxylic acid-[4-amino-1(S)-(benzothiazole-2-carbonyl)butyl] amide (reversible inhibition)
Ki: 0.0000009 mM for 1-(3-phenylpropionyl)piperidine-3-(R,S)-carboxylic acid-[4-amino-1(S)-(benzothiazole-2-carbonyl)butyl]amide

Nassar, H.; Chou, H.H.; Khlgatian, M.; Gibson, F.C., 3rd; Van Dyke, T.E.; Genco, C.A. Role for fimbriae and lysine-specific cysteine proteinase gingipain K in expression of interleukin-8 and monocyte chemoattractant protein in Porphyromonas gingivalis-infected endothelial cells (2002), Infect. Immun., 70, 268-276.
Organisms: Porphyromonas gingivalis
Protein: peridontal pathogen capable of invading aortic, heart, and human umbilical vein endothelial cells
Natural substrates and products: interleukin 8 + H2O -> fragments of interleukin 8 (degradation of human interleukin 8 in Porphyromonas gingivalis-infected human umbilical vein endothelial cells); monocyte chemotactic protein 1 + H2O -> fragments of monocyte chemotactic protein 1 (degradation of human monocyte chemotactic protein 1 in Porphyromonas gingivalis-infected human umbilical vein endothelial cells)

Baba, A.; Kadowaki, T.; Asao, T.; Yamamoto, K. Roles for Arg- and Lys-gingipains in the disruption of cytokine responses and loss of viability of human endothelial cells by Porphyromonas gingivalis infection (2002), Biol. Chem., 383, 1223-1230.
Organisms: Porphyromonas gingivalis
Natural substrates and products: interleukin 8 + H2O -> fragments of interleukin 8
Localisation: outer membrane (outer membrane associated)

Smalley, J.W.; Thomas, M.F.; Birss, A.J.; Withnall, R.; Silver, J. A combination of both arginine- and lysine-specific gingipain activity of Porphyromonas gingivalis is necessary for the generation of the micro-oxo bishaem-containing pigment from haemoglobin (2004), Biochem. J., 379, 833-840.
Organisms: Porphyromonas gingivalis
Protein: gene kgp, wild-type strain W50, Kgp-deficient strain K1A
Natural substrates and products: a combination of both arginine- and lysine-specific gingipain activity is necessary for the generation of the micro-oxo bishaem-containing pigment from haemoglobin, interaction with oxyhemoglobin, overview
Substrates and products: N-alpha-acetyl-L-lysine-4-nitroanilide + H2O -> N-alpha-acetyl-L-lysine + 4-nitroaniline
Inhibitors (-): leupeptin (inhibits Arg-specific Rgp, but not Lys-specific Kgp)
Variants: strain K1A is Kgp-deficient
pH optimum: 7.5 (assay at)
Temperature optimum: 37 °C (assay at)
Names used: KGP; lysine-specific gingipain

Abe, N.; Baba, A.; Takii, R.; Nakayama, K.; Kamaguchi, A.; Shibata, Y.; Abiko, Y.; Okamoto, K.; Kadowaki, T.; Yamamoto, K. Roles of Arg- and Lys-gingipains in coaggregation of Porphyromonas gingivalis: identification of its responsible molecules in translation products of rgpA, kgp, and hagA genes (2004), Biol. Chem., 385, 1041-1047.
Organisms: Porphyromonas gingivalis
Protein: strain ATCC 33277, gene kgp
Natural substrates and products: gingipain K adds to gingipain R-mediated coaggregation of Porphyromonas gingivalis with other oral bacteria, it is a virulence factor, overview
Inhibitors (-): KYT-36 (specific inhibition of Kgp, slightly inhibits coaggregation of Porphyromonas gingivalis with other bacteria in vivo); lysine (slight inhibition of coaggregation of Porphyromonas gingivalis with other oral bacteria by L-lysine and more slightly by D-lysine)
pH optimum: 8 (coaggregation assay at)
Temperature optimum: 22 °C (coaggregation assay at room temperature)
Names used: KGP; Lys-gingipain

Liu, X.; Sroka, A.; Potempa, J.; Genco, C.A. Coordinate expression of the Porphyromonas gingivalis lysine-specific gingipain proteinase, Kgp, arginine-specific gingipain proteinase, RgpA, and the heme/hemoglobin receptor, HmuR (2004), Biol. Chem., 385, 1049-1057.
Organisms: Porphyromonas gingivalis
Protein: gene kgp
Natural substrates and products: the enzyme degrades host iron- and heme-containing proteins, regulation of enzyme expression, overview, inhibition of gingipain increases the hmuR gene expression encoding the heme/hemoglobin receptor HmuR, and decreases the cell growth in the early and middle stages, but not in the late stages, hmuR expression inhibition decreases enzyme expression
Inhibitors (-): Z-Phe-Lys-2,4,6-trimethyl-benzoyloxymethyl-ketone (specific inhibition of Kgp)
Localisation: membrane (associated)
Variants: kgp-deficient mutant strain WS10 shows 22 fold increased hmuR expression, while the kgp expression is decreased in the hmuR-deficient mutant strain WS1
Names used: KGP; lysine-specific gingipain proteinase

Mezyk-Kopec, R.; Bzowska, M.; Potempa, J.; Bzowska, M.; Jura, N.; Sroka, A.; Black, R.A.; Bereta, J. Inactivation of membrane tumor necrosis factor alpha by gingipains from Porphyromonas gingivalis (2005), Infect. Immun., 73, 1506-1514.
Organisms: Porphyromonas gingivalis
Natural substrates and products: TNFalpha + H2O -> ? (degradation, leading to inhibition of biological functions of TNFalpha, overview)
Substrates and products: TNFalpha + H2O -> ? (degradation)
Inhibitors (-): Z-Phe-Lys-2,4,6-trimethyl-benzoyloxymethyl-ketone (specific inhibition of Kgp)
Names used: KGP; lysine-specific proteinase

Bialas, A.; Grembecka, J.; Krowarsch, D.; Otlewski, J.; Potempa, J.; Mucha, A. Exploring the Sn binding pockets in gingipains by newly developed inhibitors: structure-based design, chemistry, and activity (2006), J. Med. Chem., 49, 1744-1753.
Organisms: Porphyromonas gingivalis, Porphyromonas gingivalis HG66
Reaction and mechanism: endopeptidase with strict specificity for lysyl bonds active site structure, role of the Sn binding pocket, molecular basis for substrate specificity [Porphyromonas gingivalis]
Natural substrates and products: additional information; comment, then products: gingipains are essential for bacterial virulence and survival (not stated) [Porphyromonas gingivalis, Porphyromonas gingivalis HG66]
Substrates and products: gingipains are essential for bacterial virulence and survival; products: (not stated) [Porphyromonas gingivalis, Porphyromonas gingivalis HG66]; role of the Sn binding pocket, molecular basis for substrate specificity, overview; products: (not stated) [Porphyromonas gingivalis, Porphyromonas gingivalis HG66]; N-p-tosyl-Gly-Pro-Lys-4-nitroanilide + H2O -> N-p-tosyl-Gly-Pro-Lys + 4-nitroaniline [Porphyromonas gingivalis]
Activators (+): cysteine activates [Porphyromonas gingivalis]
Inhibitors (-): Chloromethyl ketones development of diverse inhibitor derivatives: structure-based design, chemistry, and activity, specificity for the Sn binding pocket of the enzyme, overview [Porphyromonas gingivalis]
Localisation: extracellular the enzyme is secreted [Porphyromonas gingivalis]
Subunits: More structure homology modeling [Porphyromonas gingivalis]
Temperature optimum: 37 assay at [Porphyromonas gingivalis]
Purification: native extracellular enzyme from culture medium [Porphyromonas gingivalis]
Application: medicine development of structure-based inhibitors for treatment of periodontal diseases [Porphyromonas gingivalis]
Names used: KGP [Porphyromonas gingivalis]; Lys-gingipain [Porphyromonas gingivalis]
pH Optimum: 7.5 assay at [Porphyromonas gingivalis]
Ki (mM): inhibition kinetics, overview [Porphyromonas gingivalis]

Kishimoto, M.; Yoshimura, A.; Naito, M.; Okamoto, K.; Yamamoto, K.; Golenbock, D.T.; Hara, Y.; Nakayama, K. Gingipains inactivate a cell surface ligand on Porphyromonas gingivalis that induces TLR2-and TLR4-independent signaling (2006), Microbiol. Immunol., 50, 315-325.
Organisms: Porphyromonas gingivalis
Protein: strain ATCC 33277
Natural substrates and products: the enzyme inactivates a cell surface ligand on Porphyromonas gingivalis that induces TLR2-and TLR4-independent signaling involving CD25, but has no effect on TLR2-and TLR4-dependent signaling, overview
Inhibitors (-): KYT-36 (specific Kgp inhibitor)
Names used: KGP; lysine-specific gingipain

Sztukowska, M.; Sroka, A.; Bugno, M.; Banbula, A.; Takahashi, Y.; Pike, R.N.; Genco, C.A.; Travis, J.; Potempa, J. The C-terminal domains of the gingipain K polyprotein are necessary for assembly of the active enzyme and expression of associated activities (2004), Mol. Microbiol., 54, 1393-1408.
Organisms: Porphyromonas gingivalis
Natural substrates and products: additional information; comment, then products: the C-terminal domains of the gingipain K polyprotein are necessary for assembly of the active enzyme and expression of associated activities (not stated)
Substrates and products: the C-terminal domains of the gingipain K polyprotein are necessary for assembly of the active enzyme and expression of associated activities; products: (not stated)
Localisation: membrane associated
Post-translational modification: proteolytic modification the enzyme is expressed as a large precursor protein consisting of a leader sequence, a pro-fragment, a catalytic domain with a C-terminal IgG-like subdomain, and a large hemagglutinin/adhesion domain, the enzyme cleaves itself autocatalytically
Variants: construction of several C-terminally truncated enzyme mutant strains, which show decreased activity compared to the wild-type strain as well as altered distribution of the enzyme between membrane-associated and secreted forms, overview
Subunits: More the enzyme is expressed as a large precursor protein consisting of a leader sequence, a pro-fragment, a catalytic domain with a C-terminal IgG-like subdomain, and a large hemagglutinin/adhesion domain, the latter is required for proper enzyme folding
Names used: KGP; lysine-sepcific cysteine protease
Organism: gene kgp

Cronan, C.A.; Potempa, J.; Travis, J.; Mayo, J.A. Inhibition of Porphyromonas gingivalis proteinases (gingipains) by chlorhexidine: synergistic effect of Zn(II) (2006), Oral Microbiol. Immunol., 21, 212-217.
Organisms: Porphyromonas gingivalis
Substrates and products: Val-Leu-Lys-4-nitroanilide + h2O -> Val-Leu-Lys + 4-nitroaniline
Metals and ions: Zn2+ (enhances the inhibitory effect of chlorhexidine)
Inhibitors (-): Chlorhexidine (synergistic effect of Zn2+ in a 1:1 ratio of chlorhexidine and Zn2+)
Ki: inhibition kinetics
pH optimum: 7.6 (assay at)
Temperature optimum: 22 °C (assay at room temperature)
Names used: KGP; Lys-gingipain

Smalley, J.W.; Birss, A.J.; Szmigielski, B.; Potempa, J. Sequential action of R- and K-specific gingipains of Porphyromonas gingivalis in the generation of the haem-containing pigment from oxyhemoglobin (2007), Arch. Biochem. Biophys., 465, 44-49.
Organisms: Porphyromonas gingivalis, Porphyromonas gingivalis HG66
Substrates and products: methemoglobin + H2O -> ? (methemoglobin, formed by treatment of oxyHb with either NaNO2 or by pre-incubation with HRgpA, is rapidly degraded by Kgp compared to oxyhemoglobin) [Porphyromonas gingivalis, Porphyromonas gingivalis HG66]
Inhibitors (-): Z-Phe-Lys-acyloxymethylketone (oxyhemoglobin-Kgp interactions resulting in formation of a hemoglobin hemichrome are inhibited by specific inhibitor Z-Phe-Lys-acyloxymethylketone) [Porphyromonas gingivalis]
Purification: using gel-filtration [Porphyromonas gingivalis]
Application: molecular biology (a combination of both R- and K-gingipains is required for pigment production from oxyhemoglobin by Porphyromonas gingivalis since R-gingipain converts oxyhemoglobin into the methemoglobin form which is more susceptible to Kgp degradation for the eventual release of iron(III) protoporphyrin IX and production of the micro-oxo haem dimer) [Porphyromonas gingivalis]
Names used: KGP [Porphyromonas gingivalis]; Lys-gingipain [Porphyromonas gingivalis]

Ishida, Y.; Hu, J.; Sakai, E.; Kadowaki, T.; Yamamoto, K.; Tsukuba, T.; Kato, Y.; Nakayama, K.; Okamoto, K. Determination of active site of lysine-specific cysteine proteinase (Lys-gingipain) by use of a Porphyromonas gingivalis plasmid system (2008), Arch. Oral Biol., 56, 538-544.
Organisms: Porphyromonas gingivalis
Substrates and products: t-butyloxycarbonyl-Val-Leu-Lys-Phe-Arg-4-methyl-7-coumarylamide -> t-butyl-oxycarbonyl-Val-Leu-Lys + Phe-Arg-4-methyl-7-coumarylaminde
Variants: C476A (high Kgp activity and black pigmentation); C476A/C477A (no Kgp activity nor black pigmentation); C477A (no Kgp activity nor black pigmentation); the results indicate that the Cys477 residue is essential for both the Kgp activity and the black pigmentation of Porphyromonas gingivalis
pH optimum: 7.5 (assay at)
Temperature optimum: 40 °C (assay at)
Names used: KGP; Lys-gingipain

Hashimoto, M.; Kadowaki, T.; Tsukuba, T.; Yamamoto, K. Selective proteolysis of apolipoprotein B-100 by Arg-gingipain mediates atherosclerosis progression accelerated by bacterial exposure (2006), J. Biochem., 140, 713-723.
Organisms: Porphyromonas gingivalis
Inhibitors (-): KYT-36 (specific inhibitor for Kgp)
Variants: strains: Rgp/Kgp-null (rgpA rgpB kgpdeficient) triple-mutant KDP136 and the Kgp-null mutant (KDP129)
Application: medicine (results indicate that degradation of apoB-100 by Rgp but not Kgp plays a crucial role in the promotion of atherosclerosis by Porphyromonas gingivalis infection)
Names used: KGP; Lys-gingipain

Smalley, J.W.; Birss, A.J.; Szmigielski, B.; Potempa, J. The HA2 haemagglutinin domain of the lysine-specific gingipain (Kgp) of Porphyromonas gingivalis promotes micro-oxo bishaem formation from monomeric iron(III) protoporphyrin IX (2006), Microbiology, 152, 1839-1845.
Organisms: Porphyromonas gingivalis
Variants: UV-visible spectroscopy is used to examine the interaction of iron(III) protoporphyrin IX monomers [Fe(III)PPIX.OH] with recombinant HA2 and purified HRgpA, Kgp and RgpB gingipains.The HA2 domain of Kgp reacts with Fe(III)PPIX.OH to form micro-oxo bishaem, the presence of which is confirmed by Fourier transform infrared spectroscopy. Both HRgpA and Kgp, but not RgpB, also mediate micro-oxo bishaem formation and aggregation
Purification: purified by using gel-filtration and arginine-Sepharose chromatography
Names used: KGP; Lys-gingipain

Smalley, J.W.; Birss, A.J.; Szmigielski, B.; Potempa, J. Mechanism of methaemoglobin breakdown by the lysine-specific gingipain of the periodontal pathogen Porphyromonas gingivalis (2008), Biol. Chem., 389, 1235-1238.
Organisms: Porphyromonas gingivalis
Natural substrates and products: methemoglobin + H2O -> ? (degradation, ligation of methemoglobin with N3-, which effectively blocks heme dissociation from the protein, prevents hemoglobin breakdown)
Substrates and products: methemoglobin + H2O -> ? (from horse, degradation, no activity with oxyhemoglobin); Nalpha-acetyl-L-lysine 4-nitroanilide + H2O -> Nalpha-acetyl-L-lysine + 4-nitroaniline
Temperature optimum: 37 °C (assay at)
Stability: Kgp shows a loss of only 1% and 8% of initial activity after 7 and 24 h, respectively
Names used: K-gingipain; K-specific gingipain protease; lysine-specific gingipain protease

Uehara, A.; Imamura, T.; Potempa, J.; Travis, J.; Takada, H. Gingipains from Porphyromonas gingivalis synergistically induce the production of proinflammatory cytokines through protease-activated receptors with Toll-like receptor and NOD1/2 ligands in human monocytic cells (2008), Cell. Microbiol., 10, 1181-1189.
Organisms: Porphyromonas gingivalis
Natural substrates and products: gingipains are cysteine proteinases and virulence factors of Porphyromonas gingivalis, the major causative bacterium of periodontal disease. Gingipains stimulate interleukin-8 secretion from human THP-1 cells, which is completely inhibited by proteinase inhibitors of gingipain and is increased in the presence of pathogen-associated molecular patterns, PAMPs. The synergism of gingipain HRgpA and PAMPs stimulates interleukin IL-6, and monocyte chemoattractant protein MCP-1 secretion, overview
Activators (+): gingipains stimulate interleukin-8 secretion from human THP-1 cells, which is completely inhibited by proteinase inhibitors of gingipain and is increased in the presence of pathogen-associated molecular patterns, PAMPs, overview
Inhibitors (-): gingipains stimulate interleukin-8 secretion from human THP-1 cells, which is completely inhibited by proteinase inhibitors of gingipain and is increased in the presence of pathogen-associated molecular patterns, PAMPs, overview
Names used: gingipain; KGP

Ishiguro, I.; Saiki, K.; Konishi, K. PG27 is a novel membrane protein essential for a Porphyromonas gingivalis protease secretion system (2009), FEMS Microbiol. Lett., 292, 261-267.
Organisms: Porphyromonas gingivalis, Porphyromonas gingivalis W83
Natural substrates and products: the membrane protein PG27, encoded by gene PG0027, is essential for the secretion of gingipains, overview [Porphyromonas gingivalis, Porphyromonas gingivalis W83]
Substrates and products: N-alpha-benzyloxycarbonyl-L-lysine-4-nitroanilide + H2O -> N-alpha-benzyloxycarbonyl-L-lysine + 4-nitroaniline [Porphyromonas gingivalis, Porphyromonas gingivalis W83]
Activators (+): membrane protein PG27 is essential for secretion of gingipains and their extracellular activity, and is localized in both the inner and outer membranes [Porphyromonas gingivalis]
Inhibitors (-): in the gene PG0027, encoding protein PG27, deletion mutant 83K10, the activities of Arg-gingipain and Lys-gingipain are severely reduced, while the activities of secreted exopeptidases DPPIV, DPP-7, and PTP-A are unaffected [Porphyromonas gingivalis]
Localisation: extracellular (the enzyme is secreted) [Porphyromonas gingivalis]
Variants: in the gene PG0027, encoding protein PG27, deletion mutant 83K10, the activities of Arg-gingipain and Lys-gingipain are severely reduced, while the activities of secreted exopeptidases DPPIV, DPP-7, and PTP-A are unaffected [Porphyromonas gingivalis]
pH optimum: 8 (assay at) [Porphyromonas gingivalis]
Names used: KGP [Porphyromonas gingivalis]; Lys-gingipain [Porphyromonas gingivalis]

Uehara, A.; Naito, M.; Imamura, T.; Potempa, J.; Travis, J.; Nakayama, K.; Takada, H. Dual regulation of interleukin-8 production in human oral epithelial cells upon stimulation with gingipains from Porphyromonas gingivalis (2008), J. Med. Microbiol., 57, 500-507.
Organisms: Porphyromonas gingivalis, Porphyromonas gingivalis HG66
Natural substrates and products: gingipains are considered to be key virulence factors of the bacterium in relation to periodontal diseases. Kgp suppresses interleukin-8 production in human HSC-2 epithelial cells requiring both the hemagglutinin and the enzymic domains. Suppression of IL-8 resultes in attenuation of the cellular recognition of bacteria, and as a consequence, sustain chronic inflammation [Porphyromonas gingivalis, Porphyromonas gingivalis HG66]
Activators (+): cysteine (gingipains are activated by diluting to 10 mM in 0.2 M HEPES, pH 8.0, 5 mM CaCl2 and 10 mM cysteine, and incubation at 37°C for 10 min) [Porphyromonas gingivalis]
Inhibitors (-): benzyloxycarbonyl-Phe-Lys-chloromethylketone (i.e. z-FKck, specific for Kgp) [Porphyromonas gingivalis]
Variants: construction of a strain producing Kgp proteinase without the adhesin domains in a Rgp/Kgp/adhesin-null mutant, mutant strains 33277, KDP133, and KDP160 phenotypes, overview [Porphyromonas gingivalis]
Subunits: x * 105000, SDS-PAGE [Porphyromonas gingivalis]
Molecular weight: 105000 Da (x * 105000, SDS-PAGE) [Porphyromonas gingivalis]
Purification: native Kgp from culture supernatant [Porphyromonas gingivalis]
Names used: KGP [Porphyromonas gingivalis]; lysine-specific gingipain [Porphyromonas gingivalis]

Bania, J.; Kubiak, A.; Wojtachnio, K.; Polanowski, A. Pancreatic secretory trypsin inhibitor acts as an effective inhibitor of cysteine proteinases gingipains from Porphyromonas gingivalis (2008), J. Periodont. Res., 43, 232-236.
Organisms: Porphyromonas gingivalis
Natural substrates and products: gingipains are key virulence determinants of Porphyromonas gingivalis and play a crucial role in pathogenicity
Substrates and products: N-alpha-benzoyl-DL-lysine 4-nitroanilide + H2O -> N-alpha-benzoyl-DL-lysine + 4-nitroaniline
Activators (+): activation of gingipain R by incubation for 10 min in 200 mM Tris-HCl buffer, pH 7.6, containing 50 mM Gly-Gly, 10 mM CaCl2 and 10 mM Cys-HCl
Inhibitors (-): benzamidine derivatives; carbobenzoxy-Glu(NHN(CH3)Ph)-Lys-CO-NHCH2Ph; carbobenzoxy-Lys-Arg-CO-Lys-N-(CH3)2; Chloromethylketones; EDTA; iodoacetamide; leupeptin; no inhibition by chicken ovoinhibitor III and IV domains; porcine pancreatic secretory trypsin inhibitor (i.e. PSTI porcine, a Kazal-type serine proteinase inhibitor purified from pancreas, porcine pancreatic secretory trypsin inhibitor having an essential Lys residue at the P1 position of the reactive site, and containing Tyr and Asn residues the P2' and P3' sites, specifically inhibits the activity of the Lys-specific gingipain K, whereas bovine inhibitor, possessing a Arg residue at the P1 position, exhibits activity only against the Arg-specific cysteine proteinase gingipain K, EC 3.4.22.37. The association equilibrium constant is 0.51 mM); tetracycline
pH optimum: 7.6-8.3 (assay at)
Temperature optimum: 22 °C (assay at)
Application: medicine (development of potent, gingipain-specific inhibitors might be a helpful tool in a therapeutic strategy to prevent or treat periodontal disease)
Names used: gingipain K; KGP; Lys-specific cysteine proteinase gingipain